# Rpsa
Organism: Mus musculus
Protein name: Small ribosomal subunit protein uS2

Receptors in cell-cell communication lists:
- Prnd (Prion-like protein doppel): listed by Baccin 2020, OmniPath ligrecextra; most lists have ligand and receptor the other way round; membrane ligand; curators' verdict: not expressed
- A0A075B668: listed by OmniPath ligrecextra